Target: SBDS
Organism: Homo sapiens
Identifier: Q9Y3A5
Protein name: Ribosome maturation protein SBDS

Regulation collected from pathway and interaction resources:
1. AR (Androgen receptor) regulates transcription of SBDS [HTRIdb; PMID 20610535]

Intercellular roles and location: intracellular